Organism: Mycobacteriaceae
Source: RegPrecise 3
Regulator type: Transcription factor
Regulation mode: repressor
Genomes: Mycobacterium tuberculosis H37Rv (4 genes); Mycobacterium sp. JLS (4 genes); Mycobacterium marinum M (4 genes); Mycobacterium avium 104 (4 genes); Mycobacterium smegmatis str. MC2 155 (4 genes); Mycobacterium leprae TN (4 genes); Mycobacterium flavescens PYR-GCK (4 genes); Mycobacterium vanbaalenii PYR-1 (4 genes); Mycobacterium abscessus ATCC 19977 (4 genes)
Most common sites: TCAGAACATCTTGTAT, CCACTAGGTGTAGTGT, ACACAACTTCTTGTGT, ACACTAGGTGTAGTGT, CCCCTAGGTGTAGTGT, ACCCCAGGGGTAGTGT

Regulated gene orthologs, most conserved first:
- nrdH (Glutaredoxin-like protein NrdH, required for reduction of Ribonucleotide reductase class Ib): 9 of 9 genomes (Rv3053c, Mjls_1796, MMAR_1640, MAV_3921, MSMEG_1017, ML1736, Mflv_4307, Mvan_2040, MAB_3415c)
- nrdF (Ribonucleotide reductase of class Ib (aerobic), beta subunit (EC 1.17.4.1)): 9 of 9 genomes (Rv3048c, Mjls_1809, MMAR_1647, MAV_3913, MSMEG_1033, ML1731, Mflv_4286, Mvan_2060, MAB_3404c)
- nrdI (Ribonucleotide reduction protein NrdI): 8 of 9 genomes (Rv3052c, Mjls_1797, MMAR_1641, MAV_3920, ML1735, Mflv_4306, Mvan_2041, MAB_3414c)
- nrdE (Ribonucleotide reductase of class Ib (aerobic), alpha subunit (EC 1.17.4.1)): 8 of 9 genomes (Rv3051c, Mjls_1798, MMAR_1642, MAV_3919, ML1734, Mflv_4305, Mvan_2042, MAB_3413c)

Regulog: NrdR - Mycobacteriaceae
Biological process: Deoxyribonucleotide biosynthesis
Effector: Deoxyribonucleotides
Regulator family: NrdR
